# Dostarlimab (USAN)
KEGG drug D11366
Also called: Dostarlimab (genetical recombination) (JAN); Dostarlimab-gxly; Jemperli (TN)

## Properties
  Formula: C6420H9832N1680O2014S44
  Exact mass: 144094.6292
  Mol weight: 144183.74
  Type: Peptide Monoclonal antibody
  Sequence: (Heavy chain) EVQLLESGGG LVQPGGSLRL SCAASGFTFS SYDMSWVRQA PGKGLEWVST ISGGGSYTYY QDSVKGRFTI SRDNSKNTLY LQMNSLRAED TAVYYCASPY YAMDYWGQGT TVTVSSASTK GPSVFPLAPC SRSTSESTAA LGCLVKDYFP EPVTVSWNSG ALTSGVHTFP AVLQSSGLYS LSSVVTVPSS SLGTKTYTCN VDHKPSNTKV DKRVESKYGP PCPPCPAPEF LGGPSVFLFP PKPKDTLMIS RTPEVTCVVV DVSQEDPEVQ FNWYVDGVEV HNAKTKPREE QFNSTYRVVS VLTVLHQDWL NGKEYKCKVS NKGLPSSIEK TISKAKGQPR EPQVYTLPPS QEEMTKNQVS LTCLVKGFYP SDIAVEWESN GQPENNYKTT PPVLDSDGSF FLYSRLTVDK SRWQEGNVFS CSVMHEALHN HYTQKSLSLS LGK (Light chain) DIQLTQSPSF LSAYVGDRVT ITCKASQDVG TAVAWYQQKP GKAPKLLIYW ASTLHTGVPS RFSGSGSGTE FTLTISSLQP EDFATYYCQH YSSYPWTFGQ GTKLEIKRTV AAPSVFIFPP SDEQLKSGTA SVVCLLNNFY PREAKVQWKV DNALQSGNSQ ESVTEQDSKD STYSLSSTLT LSKADYEKHK VYACEVTHQG LSSPVTKSFN RGEC (Disulfide bridge: H22-H96, H130-L214, H143-H199, H222-H'222, H225-H'225, H257-H317, H363-H421, H'22-H'96, H'130-L'214, H'143-H'199, H'257-H'317, H'363-H'421, L23-L88, L134-L194, L'23-L'88, L'194-L'134)

## Efficacy
  Antineoplastic, Immune checkpoint inhibitor, Anti-PD-1 antibody

## Diseases
  Endometrial cancer

## Targets
  PDCD1 (PD1, CD279)

## Pathways of the targets
  Cell adhesion molecule (CAM) interaction (hsa04514)
  T cell receptor signaling pathway (hsa04660)
  PD-L1 expression and PD-1 checkpoint pathway in cancer (hsa05235)

## Class
  Antineoplastic
  DG02938  Immune checkpoint inhibitor

## Classification
  Anatomical Therapeutic Chemical (ATC) classification > L ANTINEOPLASTIC AND IMMUNOMODULATING AGENTS > L01 ANTINEOPLASTIC AGENTS > L01F MONOCLONAL ANTIBODIES AND ANTIBODY DRUG CONJUGATES > L01FF PD-1/PD-L1 (Programmed cell death protein 1/death ligand 1) inhibitors > L01FF07 Dostarlimab
  USP drug classification > Antineoplastics > Monoclonal Antibody/Antibody-Drug Conjugate > Anti-PD1 Antibodies > Dostarlimab
  Drug groups > Antineoplastic > DG02938  Immune checkpoint inhibitor
  Drug classes > Antineoplastic > DG02938  Immune checkpoint inhibitor
  Target-based classification of drugs > Cell surface molecules and ligands > Other cell surface molecules > Immune checkpoints > PDCD1 (PD1, CD279)
  New drug approvals in the USA [br08319.html] > New molecular entities and new therapeutic biological products
  New drug approvals in Europe [br08329.html] > European public assessment reports (EPAR) authorised medicine
  New drug approvals in the USA, Europe and Japan [br08328.html] > Approval dates by FDA, EMA and PMDA
  Pharmacogenomic biomarkers [br08341.html] > Somatic variations in targeted cancer therapies

## Comment
  ATC code: L01FF07
  Product: D11366<US>

## Cross-references
  CAS: 2022215-59-2
  PubChem: 384585344
